Left side:
- ubiquinone-10 [coenzyme Q10]: CHEBI:46245; formula C59H90O4, charge 0; SMILES COC1=C(OC)C(=O)C(C/C=C(\C)CC/C=C(\C)CC/C=C(\C)CC/C=C(\C)CC/C=C(\C)CC/C=C(\C)CC/C=C(\C)CC/C=C(\C)CC/C=C(\C)CCC=C(C)C)=C(C)C1=O
- hydrogen sulfide [hydrosulfide]: CHEBI:29919; formula HS, charge -1; SMILES [SH-]
- glutathione [glutathionate(1−)]: CHEBI:57925; formula C10H16N3O6S, charge -1; SMILES [NH3+][C@@H](CCC(=O)N[C@@H](CS)C(=O)NCC(=O)[O-])C(=O)[O-]
- H(+) [hydron]: CHEBI:15378; formula H, charge 1; SMILES [H+]
Right side:
- S-sulfanylglutathione [S-sulfanylglutathionate(1−)]: CHEBI:58905; formula C10H16N3O6S2, charge -1; SMILES [NH3+][C@@H](CCC(=O)N[C@@H](CSS)C(=O)NCC(=O)[O-])C(=O)[O-]
- ubiquinol-10: CHEBI:64183; formula C59H92O4, charge 0; SMILES COc1c(O)c(C)c(C/C=C(\C)CC/C=C(\C)CC/C=C(\C)CC/C=C(\C)CC/C=C(\C)CC/C=C(\C)CC/C=C(\C)CC/C=C(\C)CC/C=C(\C)CCC=C(C)C)c(O)c1OC
Reaction SMILES (left to right): COC1=C(OC)C(=O)C(C/C=C(\C)CC/C=C(\C)CC/C=C(\C)CC/C=C(\C)CC/C=C(\C)CC/C=C(\C)CC/C=C(\C)CC/C=C(\C)CC/C=C(\C)CCC=C(C)C)=C(C)C1=O.[H][S-].[NH3+][C@@H](CCC(=O)N[C@@H](CS)C(=O)NCC(=O)[O-])C(=O)[O-].[H+]>>[NH3+][C@@H](CCC(=O)N[C@@H](CSS)C(=O)NCC(=O)[O-])C(=O)[O-].COC1=C(O)C(C)=C(C/C=C(\C)CC/C=C(\C)CC/C=C(\C)CC/C=C(\C)CC/C=C(\C)CC/C=C(\C)CC/C=C(\C)CC/C=C(\C)CC/C=C(\C)CCC=C(C)C)C(O)=C1OC
Status: approved, chemically balanced.

Enzymes curated in Swiss-Prot (2 proteins, 2 organisms):
- Homo sapiens (Human): SQOR, Sulfide:quinone oxidoreductase, mitochondrial (Q9Y6N5; physiological direction left-to-right; experimental; PMID:29715001)
- Mus musculus (Mouse): Sqor, Sulfide:quinone oxidoreductase, mitochondrial (Q9R112; physiological direction left-to-right; by similarity)

Literature: PMID:29715001

These participants make up RHEA:62608: ubiquinone-10 + hydrogen sulfide + glutathione + H(+) = S-sulfanylglutathione + ubiquinol-10
Gene Ontology function: GO:0106436 glutathione-dependent sulfide quinone oxidoreductase activity
Specific form of: a quinone + hydrogen sulfide + glutathione + H(+) = S-sulfanylglutathione + a quinol (RHEA:55156)
